Pathway figure: Preventing Adipogenesis and Preserving Mitochondria and GLUT-4 Functions by Extracts and Isolated Compounds of Australian Acacia saligna
Paper: Preventing Adipogenesis and Preserving Mitochondria and GLUT-4 Functions by Extracts and Isolated Compounds of Australian Acacia saligna. Anjar P. Asmara, et al. Molecules. 2023 Sep;28(18):6677. PMC10535536, F1
Automatic matches of the figure's words to Homo sapiens gene names (unchecked): ATP8A2, PPARGC1A, PRKAA1, PRKAA2, PRKAB1, PRKAB2, PRKAG1, PRKAG2, PRKAG3, SLC2A4, IRS1, GNAS, GNAL, PRRT2, PRKCA, PRKCB, PRKCD, PRKCE, PRKCG, PRKCH, PRKCI, PRKCQ, PRKCZ, PRKD3

Caption: A proposed link between mitochondrial dysfunction and insulin resistance in an adipocyte model. The increased intracellular ROS triggered by obesity and metabolic challenges (e.g., excess nutrient intake) leads to mt-ROS overproduction, exacerbating the total ROS generation and decreasing MMP and ATP production []. The impaired mitochondria reflected by the collapse of mt-DNA content and depletion of mitochondrial biogenesis alter adiponectin level, resulting in decreased OXPHOS caused by reduced activation of AMPK and PGC-1α as its regulator []. In addition, the compromised mitochondria function causes the accumulation of lipid metabolites because of the reduced β-oxidation and the increase in pro-inflammatory cytokines leading to the induction of PKC isoforms and Ser/Thr kinases [,]. Consequently, the inhibition of the insulin signalling cascade, including the disruption of GLUT-4 transduction, leads to the defect of the insulin-dependent glucose uptake pathway. ROS: reactive oxygen species; mt-ROS: mitochondrial reactive oxygen species; MMP: mitochondrial membrane potential; ATP: adenosine 5′-triphosphate; mt-DNA: mitochondrial DNA; OXPHOS: oxidative phosphorylation; AMPK: adenosine 5′-monophosphate-activated protein kinase; PGC-1α: peroxisome proliferator-activated response-γ coactivator-1α; PKC: protein kinase C.
